Pathway figure: Schematic summary of the miR-targeting of RSU1
Paper: MicroRNA-Dependent Targeting of RSU1 and the IPP Adhesion Complex Regulates the PTEN/PI3K/AKT Signaling Pathway in Breast Cancer Cell Lines. Yong-Chul Kim, et al. Int J Mol Sci. 2020 Aug;21(15):5458. PMC7432699, F7
Possible Homo sapiens genes, matched automatically to the figure's text: ILK, RSU1, PTEN, ATF2

Caption: Schematic summary of the miR-targeting of RSU1. RSU1 depletion by miRs-182-5p and -409-3p decreases the phosphorylation of MKK4-p38-ATF signaling. miRs-221-3p and -130a-5p target RSU1 and PINCH1 and are increased by RSU1 and PINCH1 depletion. RSU1 plays an important role for the transcriptional regulation of the PTEN gene through the regulation of the promotor binding factors ATF2 or cJun, which are dependent on upstream activation by p38 MAPK and JNK, respectively. The active AKT phosphorylates MKK4 at ser80 and suppresses its activity and downstream p38 MAPK signaling.
